TRAIL-induced pro-apoptotic signaling pathway
Immunomodulatory Functions of TNF-Related Apoptosis-Inducing Ligand in Type 1 Diabetes. Marton Fogarasi, et al. Cells. 2024 Oct;13(20). PMC11506310, F1

TRAIL-induced pro-apoptotic signaling pathway. The binding of TRAIL to TRAIL receptor 1 (TRAIL-R1) and/or TRAIL-R2 recruits FADD and caspase-8, forming the DISC. The FLICE-like inhibitory protein (FLIP) can compete with caspase-8 for FADD binding. The activation of caspase-8 is enhanced through cullin 3 ubiquitylation and, in type I cells, can activate caspase-3, leading to apoptosis. In type II cells, the processing of effector caspases is inhibited by the X-linked inhibitor of apoptosis protein (XIAP), necessitating additional signaling for apoptosis to occur. Caspase-8 cleaves the BH3-interacting domain death agonist (BID), which translocates to the mitochondria, activating BCL-2 antagonist killer 1 (BAK) and BCL-2-associated X protein (BAX). This causes mitochondrial outer membrane permeabilization (MOMP), leading to the release of SMAC (mitochondria-derived activator of caspase) and cytochrome C. SMAC can block XIAP’s inhibitory effect, while cytochrome C, together with apoptotic protease activating factor 1 (APAF-1), mediates the assembly of the apoptosome, which activates caspase-9 and amplifies caspase-3 activity

Candidate Homo sapiens genes, from OCR of the figure and alias matching: FADD, BID, BAX, APAF1, XIAP
